Sonic Hedgehog Signaling (SMP0488047)

Organism: Homo sapiens
Category: Metabolite Pathway / Signaling

Proteins:
Sonic hedgehog protein (SHH, Q15465)

Genes in the diagram:
BCL2, HHIP, PTCH1, SMO, HHAT, HHATL, KIF3A, ARRB1, KIF7, GLI1, GPR161, SUFU, CUL3, SPOP

Compounds and other labels in the diagram:
CCND1; Protein

Summary:
Hedgehog (Hh) signaling plays a crucial role in vertebrate development by facilitating intracellular communication. The activation of Sonic Hedgehog (Shh) signaling occurs through a ligand-dependent interaction, where Shh binds to the Patched (Ptch) receptor on the cell membrane of the receiving cell. Upon Shh binding, Ptch is no longer able to inhibit Smoothened (Smo), allowing Smo to accumulate in the cilium. This accumulation leads to the activation of Smo, which in turn triggers a signaling cascade that affects the processing of Gli transcription factors. Smo activates the protein complex containing Gli, Sudu, and Kif7. Gli proteins, which are key mediators of the pathway, are translocated into the nucleus, where they regulate the expression of target genes.

References:
PMID 7590746, PMID 18417549, PMID 19847792, PMID 8658145, PMID 8647801, PMID 15164053, PMID 24859340, PMID 8906787, PMID 9422511, PMID 11160356